ACVRL1 (Homo sapiens): relations recorded in PhosphoSitePlus

ACVRL1 controls phosphorylation of ENG [PMID 16785228, 20042635].